GAs as a molecular switch to control sonic hedgehog signaling and medulloblastoma formation
G-Protein Gαs controls medulloblastoma initiation by suppressing sonic hedgehog signaling. Xuelian He, et al. Mol Cell Oncol. 2015 Apr-Jun;2(2):e975070. PMC4905062, Figure 1

Gαs as a molecular switch to control sonic hedgehog signaling and medulloblastoma formation. (A) When Gαs GTPase activity is turned off due to Gαs inactivation or the presence of sonic hedgehog (SHH), intracellular cyclic adenosine monophosphate (cAMP) levels are reduced and the cAMP-dependent pathway is inhibited. Activation of smoothened (SMO) signaling then occurs in part through SMO translocation to primary cilia and Gli2 accumulation at the tip of primary cilia. The Gαs deletion phenocopies the gain-of-function SMO mutants by activating SHH signaling in cerebellar granular neuron progenitor cells (GNPs) and promotes medulloblastoma formation. (B) Upregulation of Gαs GTPase activity increases cAMP levels, which activates the cAMP-dependent protein kinase A pathway to initiate downstream signaling cascades. Gαs is highly enriched in the primary cilia of GNPs, and its activation blocks SMO ciliary translocation and maintains Patched1 positioning at the primary cilium to block SMO signaling activation and medulloblastoma initiation.
